Cyclin-D ubiquitination and degradation by AMBRA1 (Human)
Organism: Homo sapiens
Type: Gene Ontology causal activity model
Gene products: AMBRA1, CCND1, CCND2, CCND3, CDK4, CDK6, RB1

Steps, upstream to downstream:
1. ubiquitin-like ligase-substrate adaptor activity, enabled by AMBRA1 [direct assay: PMID 33854232, PMID 33854235, PMID 33854239]
   input: CCND1 [PMID 33854232, PMID 33854235, PMID 33854239]
   part of: proteasome-mediated ubiquitin-dependent protein catabolic process [PMID 33854232, PMID 33854235, PMID 33854239]
   directly negatively regulates (-) step 2 (CCND1 cyclin-dependent protein serine/threonine kinase activator activity)
   indirectly negatively regulates (-) step 3 (CCND1 cyclin-dependent protein serine/threonine kinase activator activity) [direct assay: PMID 33854232, PMID 33854235, PMID 33854239]; step 2 (CCND1 cyclin-dependent protein serine/threonine kinase activator activity)

2. cyclin-dependent protein serine/threonine kinase activator activity, enabled by CCND1 [author statement supported by traceable reference: PMID 33854239]
   input: CDK6 [PMID 33854239]
   part of: G1/S transition of mitotic cell cycle [PMID 33854239]
   directly positively regulates (+) step 9 (CDK6 cyclin-dependent protein serine/threonine kinase activity) [author statement supported by traceable reference: PMID 33854239]

3. cyclin-dependent protein serine/threonine kinase activator activity, enabled by CCND1 [direct assay: PMID 19237565]
   input: CDK4 [PMID 19237565]
   part of: G1/S transition of mitotic cell cycle [PMID 33854232, PMID 33854235, PMID 33854239]
   directly positively regulates (+) step 11 (CDK4 cyclin-dependent protein serine/threonine kinase activity) [direct assay: PMID 19237565]

4. ubiquitin-like ligase-substrate adaptor activity, enabled by AMBRA1 [direct assay: PMID 33854235, PMID 33854239]
   input: CCND3 [PMID 33854235, PMID 33854239]
   part of: proteasome-mediated ubiquitin-dependent protein catabolic process [PMID 33854235, PMID 33854239]
   directly negatively regulates (-) step 5 (CCND3 cyclin-dependent protein serine/threonine kinase activator activity)
   indirectly negatively regulates (-) step 6 (CCND3 cyclin-dependent protein serine/threonine kinase activator activity) [direct assay: PMID 33854235, PMID 33854239]; step 5 (CCND3 cyclin-dependent protein serine/threonine kinase activator activity) [direct assay: PMID 33854239]

5. cyclin-dependent protein serine/threonine kinase activator activity, enabled by CCND3 [author statement supported by traceable reference: PMID 33854239]
   input: CDK4 [PMID 33854239]
   part of: G1/S transition of mitotic cell cycle [PMID 33854239]
   directly positively regulates (+) step 11 (CDK4 cyclin-dependent protein serine/threonine kinase activity)

6. cyclin-dependent protein serine/threonine kinase activator activity, enabled by CCND3 [direct assay: PMID 8114739]
   input: CDK6 [PMID 8114739]
   part of: G1/S transition of mitotic cell cycle [PMID 8114739]
   directly positively regulates (+) step 9 (CDK6 cyclin-dependent protein serine/threonine kinase activity) [direct assay: PMID 8114739]

7. ubiquitin-like ligase-substrate adaptor activity, enabled by AMBRA1 [direct assay: PMID 33854235, PMID 33854239]
   input: CCND2 [PMID 33854235, PMID 33854239]
   part of: proteasome-mediated ubiquitin-dependent protein catabolic process [PMID 33854235, PMID 33854239]
   indirectly negatively regulates (-) step 10 (CCND2 cyclin-dependent protein serine/threonine kinase activator activity) [direct assay: PMID 33854235, PMID 33854239]; step 8 (CCND2 cyclin-dependent protein serine/threonine kinase activator activity) [direct assay: PMID 33854235, PMID 33854239]

8. cyclin-dependent protein serine/threonine kinase activator activity, enabled by CCND2 [author statement supported by traceable reference: PMID 33854239]
   input: CDK6 [PMID 33854239]
   part of: G1/S transition of mitotic cell cycle [PMID 33854239]
   directly positively regulates (+) step 9 (CDK6 cyclin-dependent protein serine/threonine kinase activity) [author statement supported by traceable reference: PMID 33854239]

9. cyclin-dependent protein serine/threonine kinase activity, enabled by CDK6 [direct assay: PMID 8114739]
   input: RB1 [PMID 8114739]
   part of: G1/S transition of mitotic cell cycle [PMID 8114739]

10. cyclin-dependent protein serine/threonine kinase activator activity, enabled by CCND2 [direct assay: PMID 18827403]
   input: CDK4 [PMID 18827403]
   part of: G1/S transition of mitotic cell cycle [PMID 18827403]
   directly positively regulates (+) step 11 (CDK4 cyclin-dependent protein serine/threonine kinase activity) [direct assay: PMID 18827403]

11. cyclin-dependent protein serine/threonine kinase activity, enabled by CDK4 [direct assay: PMID 19237565]
   input: RB1 [PMID 19237565]
   part of: G1/S transition of mitotic cell cycle [PMID 19237565]